# (13S,14R)-13-O-Acetyl-1,8-dihydroxy-cis-N-methylcanadine <=> 4'-O-Desmethyl-3-O-acetylpapaveroxine + H+
KEGG reaction R11691

Equation:
(13S,14R)-13-O-Acetyl-1,8-dihydroxy-cis-N-methylcanadine <=> 4'-O-Desmethyl-3-O-acetylpapaveroxine + H+

Compounds:
* H+ (C00080, H)
* (13S,14R)-13-O-Acetyl-1,8-dihydroxy-cis-N-methylcanadine (C21589, C23H26NO8)
* 4'-O-Desmethyl-3-O-acetylpapaveroxine (C21590, C23H25NO8)

Pathways:
* Isoquinoline alkaloid biosynthesis (map00950)
* Metabolic pathways (map01100)
* Biosynthesis of secondary metabolites (map01110)

Modules:
* Noscapine biosynthesis, (S)-reticuline => noscapine (M00946)

Comment:
* spontaneous
